Curated chemical-gene interactions, Comparative Toxicogenomics Database (part 14 of 14)
Organism: Mus musculus

- Ethanol inhibits the reaction [[[INS protein co-treated with the compound co-treated with Dexamethasone] results in increased positive regulation of lipid metabolic process] which results in decreased secretion of Glycerol], in 3T3-L1 Cells, Extracellular Space (PMID 32171850)
- Ethanol inhibits the reaction [[[INS protein co-treated with the compound co-treated with Dexamethasone] results in increased positive regulation of lipid metabolic process] which results in increased abundance of Triglycerides], in 3T3-L1 Cells, Intracellular Space (PMID 32171850)
- GHRL protein inhibits the reaction [[INS protein co-treated with the compound co-treated with Dexamethasone] results in increased positive regulation of lipid metabolic process], in 3T3-L1 Cells (PMID 32171850)
- GHRL protein inhibits the reaction [[[INS protein co-treated with the compound co-treated with Dexamethasone] results in increased positive regulation of lipid metabolic process] which results in decreased secretion of Glycerol], in 3T3-L1 Cells, Extracellular Space (PMID 32171850)
- GHRL protein inhibits the reaction [[[INS protein co-treated with the compound co-treated with Dexamethasone] results in increased positive regulation of lipid metabolic process] which results in increased abundance of Triglycerides], in 3T3-L1 Cells, Intracellular Space (PMID 32171850)
- [INS protein co-treated with the compound co-treated with Dexamethasone] results in increased positive regulation of lipid metabolic process, in 3T3-L1 Cells (PMID 32171850)
- [[INS protein co-treated with the compound co-treated with Dexamethasone] results in increased positive regulation of lipid metabolic process] which results in decreased secretion of Glycerol, in 3T3-L1 Cells, Extracellular Space (PMID 32171850)
- [[INS protein co-treated with the compound co-treated with Dexamethasone] results in increased positive regulation of lipid metabolic process] which results in increased abundance of Triglycerides, in 3T3-L1 Cells, Intracellular Space (PMID 32171850)
- 4-(3-(2-propyl-3-hydroxy-4-acetyl)phenoxy)propyloxyphenoxy acetic acid promotes the reaction [[Dexamethasone co-treated with INS protein co-treated with the compound] results in increased positive regulation of lipid storage], in 3T3-L1 Cells (PMID 15273253)
- [bisphenol A co-treated with the compound co-treated with INS protein] results in increased positive regulation of lipid storage, in 3T3-L1 Cells (PMID 27273607)
- bisphenol A inhibits the reaction [[Dexamethasone co-treated with INS protein co-treated with the compound] results in increased positive regulation of lipid storage], in 3T3-L1 Cells (PMID 30133442)
- [bisphenol S co-treated with the compound co-treated with INS protein] results in increased positive regulation of lipid storage, in 3T3-L1 Cells (PMID 27273607)
- boric acid inhibits the reaction [[Dexamethasone co-treated with the compound co-treated with INS protein] results in increased positive regulation of lipid storage], in 3T3-L1 Cells (PMID 28285642)
- boric acid inhibits the reaction [[Dexamethasone co-treated with the compound co-treated with INS protein] results in increased positive regulation of lipid storage], in Induced Pluripotent Stem Cells, Cell Line, Tumor (PMID 28285642)
- boric acid inhibits the reaction [[Dexamethasone co-treated with the compound co-treated with INS protein] results in increased positive regulation of lipid storage], in Adipocytes, Multipotent Stem Cells, Cell Line (PMID 28285642)
- cannabidiolic acid promotes the reaction [[INS protein co-treated with Dexamethasone co-treated with the compound] results in increased positive regulation of lipid storage], in 3T3-L1 Cells (PMID 30611848)
- cannabigerolic acid promotes the reaction [[INS protein co-treated with Dexamethasone co-treated with the compound] results in increased positive regulation of lipid storage], in 3T3-L1 Cells (PMID 30611848)
- cannabigerol promotes the reaction [[INS protein co-treated with Dexamethasone co-treated with the compound] results in increased positive regulation of lipid storage], in 3T3-L1 Cells (PMID 30611848)
- CTNNB1 protein promotes the reaction [boric acid inhibits the reaction [[Dexamethasone co-treated with the compound co-treated with INS protein] results in increased positive regulation of lipid storage]], in 3T3-L1 Cells (PMID 28285642)
- CTNNB1 protein promotes the reaction [sodium pentaborate inhibits the reaction [[Dexamethasone co-treated with the compound co-treated with INS protein] results in increased positive regulation of lipid storage]], in 3T3-L1 Cells (PMID 28285642)
- [Dexamethasone co-treated with the compound co-treated with INS protein co-treated with Indomethacin co-treated with Rosiglitazone co-treated with Triiodothyronine] results in increased positive regulation of lipid storage, in Adipose Tissue, White, Cells, Cultured (PMID 27605626)
- [Dexamethasone co-treated with the compound co-treated with INS protein co-treated with Indomethacin co-treated with Rosiglitazone co-treated with Triiodothyronine] results in increased positive regulation of lipid storage, in 3T3-L1 Cells (PMID 27605626)
- [Dexamethasone co-treated with the compound co-treated with INS protein] results in increased positive regulation of lipid storage, in 3T3-L1 Cells (PMID 27273607, 28031460, 28285642)
- [Dexamethasone co-treated with the compound co-treated with INS protein] results in increased positive regulation of lipid storage, in Induced Pluripotent Stem Cells, Cell Line, Tumor (PMID 28285642)
- [Dexamethasone co-treated with the compound co-treated with INS protein] results in increased positive regulation of lipid storage, in Adipocytes, Multipotent Stem Cells, Cell Line (PMID 28285642)
- [Dexamethasone co-treated with INS protein co-treated with the compound] results in increased positive regulation of lipid storage, in 3T3-L1 Cells (PMID 17290005, 30133442)
- Diclofenac promotes the reaction [[Dexamethasone co-treated with INS protein co-treated with the compound] results in increased positive regulation of lipid storage], in 3T3-L1 Cells (PMID 15273253)
- GW0072 promotes the reaction [[Dexamethasone co-treated with INS protein co-treated with the compound] results in increased positive regulation of lipid storage], in 3T3-L1 Cells (PMID 15273253)
- GW 2331 promotes the reaction [[Dexamethasone co-treated with INS protein co-treated with the compound] results in increased positive regulation of lipid storage], in 3T3-L1 Cells (PMID 15273253)
- Indomethacin promotes the reaction [[Dexamethasone co-treated with INS protein co-treated with the compound] results in increased positive regulation of lipid storage], in 3T3-L1 Cells (PMID 15273253)
- [INS protein co-treated with Dexamethasone co-treated with the compound] results in increased positive regulation of lipid storage, in 3T3-L1 Cells (PMID 30611848)
- KCNMA1 gene mutant form promotes the reaction [[Dexamethasone co-treated with the compound co-treated with INS protein co-treated with Indomethacin co-treated with Rosiglitazone co-treated with Triiodothyronine] results in increased positive regulation of lipid storage], in Adipose Tissue, White, Cells, Cultured (PMID 27605626)
- KCNMA1 gene mutant form promotes the reaction [[Dexamethasone co-treated with the compound co-treated with INS protein co-treated with Indomethacin co-treated with Rosiglitazone co-treated with Triiodothyronine] results in increased positive regulation of lipid storage], in 3T3-L1 Cells (PMID 27605626)
- Pioglitazone promotes the reaction [[Dexamethasone co-treated with INS protein co-treated with the compound] results in increased positive regulation of lipid storage], in 3T3-L1 Cells (PMID 15273253)
- [Rosiglitazone co-treated with the compound co-treated with INS protein] results in increased positive regulation of lipid storage, in 3T3-L1 Cells (PMID 27273607)
- Rosiglitazone promotes the reaction [[Dexamethasone co-treated with INS protein co-treated with the compound] results in increased positive regulation of lipid storage], in 3T3-L1 Cells (PMID 15273253)
- Rosiglitazone promotes the reaction [[INS protein co-treated with Dexamethasone co-treated with the compound] results in increased positive regulation of lipid storage], in 3T3-L1 Cells (PMID 30611848)
- sodium pentaborate inhibits the reaction [[Dexamethasone co-treated with the compound co-treated with INS protein] results in increased positive regulation of lipid storage], in 3T3-L1 Cells (PMID 28285642)
- sodium pentaborate inhibits the reaction [[Dexamethasone co-treated with the compound co-treated with INS protein] results in increased positive regulation of lipid storage], in Induced Pluripotent Stem Cells, Cell Line, Tumor (PMID 28285642)
- sodium pentaborate inhibits the reaction [[Dexamethasone co-treated with the compound co-treated with INS protein] results in increased positive regulation of lipid storage], in Adipocytes, Multipotent Stem Cells, Cell Line (PMID 28285642)
- ST6GAL1 protein inhibits the reaction [[Dexamethasone co-treated with the compound co-treated with INS protein] results in increased positive regulation of lipid storage], in 3T3-L1 Cells (PMID 28031460)
- the compound results in increased positive regulation of melanin biosynthetic process, in Skin, Cells, Cultured (PMID 21972008)
- [the compound results in increased positive regulation of melanin biosynthetic process] which results in increased abundance of Melanins, in Cell Line, Tumor (PMID 38164184)
- alisol B inhibits the reaction [[Colforsin co-treated with the compound] results in increased positive regulation of melanin biosynthetic process], in Cell Line, Tumor (PMID 28051915)
- Arbutin inhibits the reaction [the compound results in increased positive regulation of melanin biosynthetic process], in Skin, Cells, Cultured (PMID 21972008)
- [Colforsin co-treated with the compound] results in increased positive regulation of melanin biosynthetic process, in Cell Line, Tumor (PMID 28051915)
- yakuchinone-A inhibits the reaction [[the compound results in increased positive regulation of melanin biosynthetic process] which results in increased abundance of Melanins], in Cell Line, Tumor (PMID 38164184)
- [licarin A affects the susceptibility to [INS protein co-treated with the compound co-treated with Dexamethasone]] which results in increased positive regulation of mitochondrial DNA replication, in Mesenchymal Stem Cells, Cell Line, Tumor, Mitochondria (PMID 29288687)
- [Rosiglitazone affects the susceptibility to [INS protein co-treated with the compound co-treated with Dexamethasone]] which results in increased positive regulation of mitochondrial DNA replication, in Mesenchymal Stem Cells, Cell Line, Tumor, Mitochondria (PMID 29288687)
- 2,2',4,4',5-brominated diphenyl ether promotes the reaction [[Dexamethasone co-treated with the compound co-treated with INS protein] results in increased positive regulation of mitotic cell cycle], in 3T3-L1 Cells (PMID 30903904)
- [Dexamethasone co-treated with the compound co-treated with INS protein] results in increased positive regulation of mitotic cell cycle, in 3T3-L1 Cells (PMID 30903904)
- boric acid inhibits the reaction [[Dexamethasone co-treated with the compound co-treated with INS protein] results in increased positive regulation of mitotic cell cycle phase transition], in 3T3-L1 Cells (PMID 28285642)
- [Dexamethasone co-treated with the compound co-treated with INS protein] results in increased positive regulation of mitotic cell cycle phase transition, in 3T3-L1 Cells (PMID 28285642)
- sodium pentaborate inhibits the reaction [[Dexamethasone co-treated with the compound co-treated with INS protein] results in increased positive regulation of mitotic cell cycle phase transition], in 3T3-L1 Cells (PMID 28285642)
- [licarin A affects the susceptibility to [INS protein co-treated with the compound co-treated with Dexamethasone]] which results in increased positive regulation of organelle assembly, in Mesenchymal Stem Cells, Cell Line, Tumor, Mitochondria (PMID 29288687)
- [Rosiglitazone affects the susceptibility to [INS protein co-treated with the compound co-treated with Dexamethasone]] which results in increased positive regulation of organelle assembly, in Mesenchymal Stem Cells, Cell Line, Tumor, Mitochondria (PMID 29288687)
- [the compound co-treated with Dexamethasone co-treated with INS protein] results in increased positive regulation of p38MAPK cascade, in 3T3-L1 Cells (PMID 30721698)
- pentagalloylglucose inhibits the reaction [[the compound co-treated with Dexamethasone co-treated with INS protein] results in increased positive regulation of p38MAPK cascade], in 3T3-L1 Cells (PMID 30721698)
- [the compound co-treated with bisphenol A co-treated with INS protein] results in increased positive regulation of sequestering of triglyceride, in 3T3-L1 Cells (PMID 26820058)
- [the compound co-treated with butylbenzyl phthalate co-treated with INS protein] results in increased positive regulation of sequestering of triglyceride, in 3T3-L1 Cells (PMID 26820058)
- [the compound co-treated with Dexamethasone co-treated with INS protein] results in increased positive regulation of sequestering of triglyceride, in 3T3-L1 Cells (PMID 26820058, 30721698)
- [INS1 protein co-treated with Triiodothyronine co-treated with Dexamethasone co-treated with the compound co-treated with Indomethacin] results in increased positive regulation of sequestering of triglyceride, in Adipose Tissue, White, Stromal Cells, Cells, Cultured (PMID 25761413)
- [INS protein co-treated with the compound co-treated with Dexamethasone] results in increased positive regulation of sequestering of triglyceride, in Mesenchymal Stem Cells, Cell Line, Tumor (PMID 29288687)
- licarin A inhibits the reaction [[INS protein co-treated with the compound co-treated with Dexamethasone] results in increased positive regulation of sequestering of triglyceride], in Mesenchymal Stem Cells, Cell Line, Tumor (PMID 29288687)
- pentagalloylglucose inhibits the reaction [[the compound co-treated with Dexamethasone co-treated with INS protein] results in increased positive regulation of sequestering of triglyceride], in 3T3-L1 Cells (PMID 30721698)
- Resveratrol inhibits the reaction [[INS1 protein co-treated with Triiodothyronine co-treated with Dexamethasone co-treated with the compound co-treated with Indomethacin] results in increased positive regulation of sequestering of triglyceride], in Adipose Tissue, White, Stromal Cells, Cells, Cultured (PMID 25761413)
- Rosiglitazone inhibits the reaction [[INS protein co-treated with the compound co-treated with Dexamethasone] results in increased positive regulation of sequestering of triglyceride], in Mesenchymal Stem Cells, Cell Line, Tumor (PMID 29288687)
- the compound promotes the reaction [CGB3 protein results in increased positive regulation of testosterone secretion], in Leydig Cells, Cell Line (PMID 26377646)
- [Dexamethasone co-treated with the compound co-treated with INS protein] results in increased positive regulation of triglyceride biosynthetic process, in 3T3-L1 Cells (PMID 26164185)
- [nuciferine co-treated with Dexamethasone co-treated with the compound co-treated with INS protein] results in increased positive regulation of triglyceride biosynthetic process, in 3T3-L1 Cells (PMID 26164185)
- nuciferine inhibits the reaction [[Dexamethasone co-treated with the compound co-treated with INS protein] results in increased positive regulation of triglyceride biosynthetic process], in 3T3-L1 Cells (PMID 26164185)
- [pronuciferine co-treated with Dexamethasone co-treated with the compound co-treated with INS protein] results in increased positive regulation of triglyceride biosynthetic process, in 3T3-L1 Cells (PMID 26164185)
- pronuciferine inhibits the reaction [[Dexamethasone co-treated with the compound co-treated with INS protein] results in increased positive regulation of triglyceride biosynthetic process], in 3T3-L1 Cells (PMID 26164185)
- [Rosiglitazone co-treated with Dexamethasone co-treated with the compound co-treated with INS protein] results in increased positive regulation of triglyceride biosynthetic process, in 3T3-L1 Cells (PMID 26164185)
- Rosiglitazone inhibits the reaction [[Dexamethasone co-treated with the compound co-treated with INS protein] results in increased positive regulation of triglyceride biosynthetic process], in 3T3-L1 Cells (PMID 26164185)
- the compound results in increased positive regulation of tyrosinase activity, in Skin, Cells, Cultured (PMID 21972008)
- [Dexamethasone co-treated with the compound co-treated with INS protein co-treated with Indomethacin] results in increased positive regulation of white fat cell proliferation, in Adipose Tissue, White, Cells, Cultured (PMID 27605626)
- KCNMA1 gene mutant form promotes the reaction [[Dexamethasone co-treated with the compound co-treated with INS protein co-treated with Indomethacin] results in increased positive regulation of white fat cell proliferation], in Adipose Tissue, White, Cells, Cultured (PMID 27605626)
- paxilline inhibits the reaction [[Dexamethasone co-treated with the compound co-treated with INS protein co-treated with Indomethacin] results in increased positive regulation of white fat cell proliferation], in Adipose Tissue, White, Cells, Cultured (PMID 27605626)
- the compound results in decreased regulation of cell size, in Macrophages, Cell Line (PMID 6270161)
- [the compound co-treated with butylbenzyl phthalate co-treated with INS protein] affects regulation of cellular metabolic process, in 3T3-L1 Cells (PMID 26820058)
- [the compound co-treated with Dexamethasone co-treated with INS protein] affects regulation of cellular metabolic process, in 3T3-L1 Cells (PMID 26820058)
- [Dexamethasone co-treated with the compound co-treated with INS protein] affects regulation of glucose metabolic process, in 3T3-L1 Cells (PMID 26164185)
- nuciferine inhibits the reaction [[Dexamethasone co-treated with the compound co-treated with INS protein] affects regulation of glucose metabolic process], in 3T3-L1 Cells (PMID 26164185)
- pronuciferine inhibits the reaction [[Dexamethasone co-treated with the compound co-treated with INS protein] affects regulation of glucose metabolic process], in 3T3-L1 Cells (PMID 26164185)
- [Dexamethasone co-treated with the compound co-treated with INS protein] affects regulation of lipid metabolic process, in 3T3-L1 Cells (PMID 26164185)
- nuciferine inhibits the reaction [[Dexamethasone co-treated with the compound co-treated with INS protein] affects regulation of lipid metabolic process], in 3T3-L1 Cells (PMID 26164185)
- pronuciferine inhibits the reaction [[Dexamethasone co-treated with the compound co-treated with INS protein] affects regulation of lipid metabolic process], in 3T3-L1 Cells (PMID 26164185)
- the compound results in decreased regulation of membrane potential, in Oviducts, Muscle, Smooth (PMID 21615388)
- [the compound co-treated with Colforsin] inhibits the reaction [Nicotine results in increased transepithelial transport], in Trachea, Epithelium (PMID 21852683)
- [the compound co-treated with Colforsin] inhibits the reaction [[Nicotine results in increased transepithelial transport] which results in increased transport of Chlorides], in Trachea, Epithelium (PMID 21852683)
- [the compound co-treated with Colforsin] inhibits the reaction [[Nicotine results in increased transepithelial transport] which results in increased transport of Potassium], in Trachea, Epithelium (PMID 21852683)
- [the compound co-treated with Dexamethasone co-treated with INS protein co-treated with Indomethacin] results in increased triglyceride biosynthetic process, in 3T3-L1 Cells (PMID 30055130)
- 2-chloro-5-nitrobenzanilide inhibits the reaction [[Dexamethasone co-treated with INS1 protein co-treated with the compound co-treated with perfluorooctanoic acid] results in increased triglyceride biosynthetic process], in 3T3-L1 Cells, Fibroblasts (PMID 29094436)
- [bisphenol A co-treated with the compound co-treated with Dexamethasone co-treated with INS protein] results in increased triglyceride biosynthetic process, in 3T3-L1 Cells (PMID 30665118)
- [Dexamethasone co-treated with INS1 protein co-treated with the compound co-treated with perfluorooctanoic acid] results in increased triglyceride biosynthetic process, in 3T3-L1 Cells, Fibroblasts (PMID 29094436)
- hispidulin inhibits the reaction [[the compound co-treated with Dexamethasone co-treated with INS protein co-treated with Indomethacin] results in increased triglyceride biosynthetic process], in 3T3-L1 Cells (PMID 30055130)
- [INS1 protein co-treated with Dexamethasone co-treated with the compound] results in increased triglyceride biosynthetic process, in 3T3 Cells (PMID 24576443)
- [INS1 protein co-treated with Dexamethasone co-treated with the compound] results in increased triglyceride biosynthetic process, in 3T3-L1 Cells (PMID 27163856)
- Plant Extracts inhibits the reaction [[INS1 protein co-treated with Dexamethasone co-treated with the compound] results in increased triglyceride biosynthetic process], in 3T3-L1 Cells (PMID 27163856)
- potassium chromate(VI) inhibits the reaction [[INS1 protein co-treated with Dexamethasone co-treated with the compound] results in increased triglyceride biosynthetic process], in 3T3 Cells (PMID 24576443)
- Rosiglitazone promotes the reaction [[Dexamethasone co-treated with INS1 protein co-treated with the compound] results in increased triglyceride biosynthetic process], in 3T3-L1 Cells, Fibroblasts (PMID 29094436)
- [the compound co-treated with Dexamethasone co-treated with INS protein] affects triglyceride metabolic process, in 3T3-L1 Cells (PMID 36708982)
- [[the compound co-treated with Dexamethasone co-treated with INS protein] affects triglyceride metabolic process] which results in increased abundance of Triglycerides, in 3T3-L1 Cells (PMID 36708982)
- [2-ethylhexyldiphenylphosphate co-treated with Dexamethasone co-treated with the compound co-treated with INS1 protein] affects triglyceride metabolic process, in 3T3-L1 Cells (PMID 36764644)
- [[2-ethylhexyldiphenylphosphate co-treated with Dexamethasone co-treated with the compound co-treated with INS1 protein] affects triglyceride metabolic process] which results in increased abundance of Triglycerides, in 3T3-L1 Cells (PMID 36764644)
- Chloroquine inhibits the reaction [Methylmercury Compounds promotes the reaction [[[the compound co-treated with Dexamethasone co-treated with INS protein] affects triglyceride metabolic process] which results in increased abundance of Triglycerides]], in 3T3-L1 Cells (PMID 36708982)
- [Dexamethasone co-treated with the compound co-treated with INS1 protein] affects triglyceride metabolic process, in 3T3-L1 Cells, Intracellular Space (PMID 34302803)
- [[Dexamethasone co-treated with the compound co-treated with INS1 protein] affects triglyceride metabolic process] which results in increased abundance of Triglycerides, in 3T3-L1 Cells, Intracellular Space (PMID 34302803)
- Glycyrrhizic Acid inhibits the reaction [[[Dexamethasone co-treated with the compound co-treated with INS1 protein] affects triglyceride metabolic process] which results in increased abundance of Triglycerides], in 3T3-L1 Cells, Intracellular Space (PMID 34302803)
- [INS1 protein co-treated with Dexamethasone co-treated with the compound] affects triglyceride metabolic process, in 3T3-L1 Cells (PMID 30446312)
- [[INS1 protein co-treated with Dexamethasone co-treated with the compound] affects triglyceride metabolic process] which results in increased abundance of Triglycerides, in 3T3-L1 Cells (PMID 30446312)
- Methylmercury Compounds promotes the reaction [[[the compound co-treated with Dexamethasone co-treated with INS protein] affects triglyceride metabolic process] which results in increased abundance of Triglycerides], in 3T3-L1 Cells (PMID 36708982)
- MIR155 inhibits the reaction [[[2-ethylhexyldiphenylphosphate co-treated with Dexamethasone co-treated with the compound co-treated with INS1 protein] affects triglyceride metabolic process] which results in increased abundance of Triglycerides], in 3T3-L1 Cells (PMID 36764644)
- rotenoisin A inhibits the reaction [[[INS1 protein co-treated with Dexamethasone co-treated with the compound] affects triglyceride metabolic process] which results in increased abundance of Triglycerides], in 3T3-L1 Cells (PMID 30446312)
- [Dexamethasone co-treated with the compound co-treated with INS protein co-treated with Indomethacin co-treated with Rosiglitazone co-treated with Triiodothyronine] results in increased white fat cell differentiation, in Adipose Tissue, White, Cells, Cultured (PMID 27605626)
- [Dexamethasone co-treated with INS protein co-treated with the compound] results in increased white fat cell differentiation, in 3T3-L1 Cells (PMID 30133442)
- [INS1 protein co-treated with Dexamethasone co-treated with the compound] results in increased white fat cell differentiation, in 3T3-L1 Cells (PMID 26972250)
- [INS protein co-treated with Dexamethasone co-treated with the compound co-treated with Rosiglitazone co-treated with Indomethacin] results in increased white fat cell differentiation, in 3T3-L1 Cells (PMID 33412187)
- (+)-JQ1 compound inhibits the reaction [[INS1 protein co-treated with Dexamethasone co-treated with the compound] results in increased white fat cell differentiation], in 3T3-L1 Cells (PMID 26972250)
- (+)-JQ1 compound inhibits the reaction [Rosiglitazone promotes the reaction [[INS1 protein co-treated with Dexamethasone co-treated with the compound] results in increased white fat cell differentiation]], in 3T3-L1 Cells (PMID 26972250)
- KCNMA1 gene mutant form promotes the reaction [[Dexamethasone co-treated with the compound co-treated with INS protein co-treated with Indomethacin co-treated with Rosiglitazone co-treated with Triiodothyronine] results in increased white fat cell differentiation], in Adipose Tissue, White, Cells, Cultured (PMID 27605626)
- Rifampin inhibits the reaction [[INS protein co-treated with Dexamethasone co-treated with the compound co-treated with Rosiglitazone co-treated with Indomethacin] results in increased white fat cell differentiation], in 3T3-L1 Cells (PMID 33412187)
- Rosiglitazone promotes the reaction [[INS1 protein co-treated with Dexamethasone co-treated with the compound] results in increased white fat cell differentiation], in 3T3-L1 Cells (PMID 26972250)
- STAT5B protein promotes the reaction [[INS1 protein co-treated with Dexamethasone co-treated with the compound] results in increased white fat cell differentiation], in 3T3-L1 Cells (PMID 26972250)

Compound: 1-Methyl-3-isobutylxanthine (MeSH D015056)
